MNXR113125: (3S)-2,3-epoxy-2,3-dihydrosqualene mutase (cyclizing, camelliol-C-forming)

Reaction: (S)-2,3-epoxysqualene = camelliol C
Mass and charge balanced.
Compounds:
- (S)-2,3-epoxysqualene (MNXM727928; chebi:15441), C30H50O, charge 0, SMILES CC(C)=CCC/C(C)=C/CC/C(C)=C/CC/C=C(\C)CC/C=C(\C)CC[C@@H]1OC1(C)C
- camelliol C (MNXM738251; chebi:62452), C30H50O, charge 0, SMILES CC(C)=CCC/C(C)=C/CC/C(C)=C/CC/C=C(\C)CC[C@@H]1C(C)=CC[C@H](O)C1(C)C
EC numbers: 5.4.99.38 (camelliol C synthase)

The same reaction in each source database:
- KEGG R09713 ((3S)-2,3-epoxy-2,3-dihydrosqualene mutase (cyclizing, camelliol-C-forming)): (S)-2,3-Epoxysqualene <=> Camelliol C
- MetaCyc RXN-12330: (3S)-2,3-epoxy-2,3-dihydrosqualene => camelliol C
- Rhea 31011: (S)-2,3-epoxysqualene = camelliol C
- ModelSEED rxn16559 ((3S)-2,3-epoxy-2,3-dihydrosqualene mutase (cyclizing, camelliol-C-forming); CAMS1; LUP3 (gene name); R09713; camelliol C synthase): Squalene 2,3-oxide = Camelliol C
